MNXR202612: reaction in the MetaNetX namespace

Reaction: adenosine 3',5'-bisphosphate + taurodeoxycholate 3-sulfate + H(+) = 3'-phosphoadenylyl sulfate + taurodeoxycholate
Mass and charge balanced.
Compounds:
- adenosine 3',5'-bisphosphate (MNXM1103458; chebi:58343), C10H11N5O10P2, charge -4, SMILES NC1=NC=NC2=C1N=CN2[C@@H]1O[C@H](COP(=O)([O-])[O-])[C@@H](OP(=O)([O-])[O-])[C@H]1O
- taurodeoxycholate 3-sulfate (MNXM1379644; chebi:195625), C26H43NO9S2, charge -2, SMILES C[C@H](CCC(=O)NCCS(=O)(=O)[O-])[C@H]1CC[C@H]2[C@@H]3CC[C@@H]4C[C@H](OS(=O)(=O)[O-])CC[C@]4(C)[C@H]3C[C@H](O)[C@]12C
- H(+) (MNXM1; mnx:PROTON), H, charge 1, SMILES [H+]
- 3'-phosphoadenylyl sulfate (MNXM1104555; chebi:58339), C10H11N5O13P2S, charge -4, SMILES NC1=NC=NC2=C1N=CN2[C@@H]1O[C@H](COP(=O)([O-])OS(=O)(=O)[O-])[C@@H](OP(=O)([O-])[O-])[C@H]1O
- taurodeoxycholate (MNXM9132; chebi:36261), C26H44NO6S, charge -1, SMILES C[C@H](CCC(=O)NCCS(=O)(=O)[O-])[C@H]1CC[C@H]2[C@@H]3CC[C@@H]4C[C@H](O)CC[C@]4(C)[C@H]3C[C@H](O)[C@]12C

The same reaction in each source database:
- Rhea 77211: taurodeoxycholate + 3'-phosphoadenylyl sulfate = taurodeoxycholate 3-sulfate + adenosine 3',5'-bisphosphate + H(+)
